Selenomethionyl-tRNA(Met) (cpd12704) in ModelSEED biochemistry

formula C25H37N6O17P2R2Se, charge -1, mass 837.0

KEGG C05336

Formed in:
- Protein <=> Selenomethionyl-tRNA(Met) (rxn05790)
- ATP + 2 H+ + Selenomethionine + tRNA(Met) <=> PPi + AMP + Selenomethionyl-tRNA(Met) (rxn06781, EC 6.1.1.10)